Participants:
- tetradecanoate: CHEBI:30807; formula C14H27O2, charge -1; SMILES CCCCCCCCCCCCCC(=O)[O-]
- reduced [NADPH--hemoprotein reductase]: GENERIC:11964; reactive part FMNH2 (CHEBI:57618)
- O2 [dioxygen]: CHEBI:15379; formula O2, charge 0; SMILES O=O
- 14-hydroxytetradecanoate [14-hydroxymyristate]: CHEBI:77033; formula C14H27O3, charge -1; SMILES O=C([O-])CCCCCCCCCCCCCO
- oxidized [NADPH--hemoprotein reductase]: GENERIC:11965; reactive part FMN (CHEBI:58210)
- H2O [water]: CHEBI:15377; formula H2O, charge 0; SMILES O
- H(+) [hydron]: CHEBI:15378; formula H, charge 1; SMILES [H+]
Reaction SMILES (left to right): CCCCCCCCCCCCCC(=O)[O-].CC1=C(C)C=C2C(=C1)NC1=C(NC(=O)NC1=O)N2C[C@H](O)[C@H](O)[C@H](O)COP(=O)([O-])[O-].O=O>>O=C([O-])CCCCCCCCCCCCCO.CC1=C(C)C=C2C(=C1)/N=C1/C(=O)[N-]C(=O)N=C1N2C[C@H](O)[C@H](O)[C@H](O)COP(=O)([O-])[O-].[H]O[H].[H+]
Status: approved, chemically balanced.

Enzymes curated in Swiss-Prot (10 proteins, 4 organisms):
- Homo sapiens (Human): CYP4A11, Cytochrome P450 4A11 (Q02928; physiological direction left-to-right; experimental; PMID:10553002, PMID:10620324, PMID:1739747); CYP4A22, Cytochrome P450 4A22 (Q5TCH4; experimental; PMID:31199497); CYP4V2, Cytochrome P450 4V2 (Q6ZWL3; physiological direction left-to-right; experimental; PMID:19661213)
- Rattus norvegicus (Rat): Cyp4v2, Cytochrome P450 4V2 (A2RRT9; physiological direction left-to-right; by similarity); Cyp4a10, Cytochrome P450 4A10 (P08516; physiological direction left-to-right; experimental; PMID:10620324); Cyp4a2, Cytochrome P450 4A2 (P20816; physiological direction left-to-right; experimental; PMID:10620324, PMID:10869363); Cyp4a14, Cytochrome P450 4A14 (P20817; physiological direction left-to-right; experimental; PMID:10869363)
- Mus musculus (Mouse): Cyp4a10, Cytochrome P450 4A10 (O88833; physiological direction left-to-right; by similarity); Cyp4v2, Cytochrome P450 4V2 (Q9DBW0; physiological direction left-to-right; by similarity)
- Pongo abelii (Sumatran orangutan) (Pongo pygmaeus abelii): CYP4V2, Cytochrome P450 4V2 (Q5RCN6; physiological direction left-to-right; by similarity)

Literature: PMID:10553002, PMID:19661213

These participants make up RHEA:40203: tetradecanoate + reduced [NADPH--hemoprotein reductase] + O2 = 14-hydroxytetradecanoate + oxidized [NADPH--hemoprotein reductase] + H2O + H(+)
Gene Ontology function: GO:0102033 long-chain fatty acid omega-hydroxylase activity
Specific form of: an omega-methyl-long-chain fatty acid + reduced [NADPH--hemoprotein reductase] + O2 = an omega-hydroxy-long-chain fatty acid + oxidized [NADPH--hemoprotein reductase] + H2O + H(+) (RHEA:56748)
